Pathway figure: Putative molecular mechanisms involved in the development of sarcopenia during aging
Paper: Docosahexaenoic Acid, a Potential Treatment for Sarcopenia, Modulates the Ubiquitin–Proteasome and the Autophagy–Lysosome Systems. Jung Hoon Lee, et al. Nutrients. 2020 Sep;12(9):2597. PMC7551806, F1
Candidate Homo sapiens genes, from OCR of the figure and alias matching: IGF1, IGF1R, SMAD2, SMAD3, MTOR

Caption: Putative molecular mechanisms involved in the development of sarcopenia during aging. Skeletal muscle protein homeostasis is regulated by balancing protein synthesis and degradation. Insulin-like growth factor I (IGF1)-Akt pathway controls muscle growth via activating the kinase mammalian target of rapamycin (mTOR) and inhibiting the members of the class O of forkhead box transcription factors (FOXO) family. FOXO transcription factors are required for the transcriptional upregulation of atrophy-related genes (atrogenes), ubiquitin ligases atrogin-1, and muscle ring finger 1 (MuRF1), leading to the ubiquitylation of muscle proteins and their degradation by the proteasome. Atrogin-1 and MuRF1 are also induced by several other signaling cascades, including the inflammatory cytokine-NF-κB and the myostatin-SMAD signalings. During aging, protein homeostasis is disrupted, shifting the balance between protein synthesis and protein degradation, leading to increased protein degradation and resulting in muscle atrophy, or sarcopenia.
